HTT (Homo sapiens): relations recorded in Comparative Toxicogenomics Database
Gene-to-gene relations here were derived automatically, often by joining two papers through a shared chemical. They need not mean that one gene acts on the other.

HTT has its expression controlled by INS [PMID 28628672].
HTT has its state changed by AQP7 [PMID 11972053, 32406909]; AQP9 [PMID 11972053, 19341753, 32406909]; AS3MT [PMID 28537708, 32406909]; ATOX1 [PMID 17396163, 32278528]; ATP7A [PMID 11350187, 14985339, 15467011, 15923132, 17396163, 21336677 and 5 more]; ATP7B [PMID 16549536, 17396163, 24368744, 24522273, 32278528]; CLDN3 [PMID 17396163, 23053666]; CLDN4 [PMID 17396163, 23053666]; CTSL [PMID 23968587, 32406909]; DEK [PMID 11032734, 28558019]; GSTO1 [PMID 16930657, 32406909]; MTHFR [PMID 17396163, 24583748]; PNP [PMID 12928150, 19248796, 32406909]; SCO1 [PMID 17396163, 21563821]; SCO2 [PMID 17396163, 21563821, 23345593]; SELENBP1 [PMID 17396163, 23720494]; SLC31A1 [PMID 17396163, 25594011, 32278528]; SLC31A2 [PMID 17396163, 24522273]; SLCO1B1 [PMID 16479312, 32406909]; SMIM1 [PMID 17396163, 23720494].
HTT is affected by 2,2',4,4'-Tetrabromodiphenyl ether [PMID 31675489]; 2,4-dibromophenyl 2,4,6-tribromophenyl ether [PMID 31675489]; 3-isobutyl-1-methyl-7H-xanthine [PMID 28628672]; 4,4'-sulfonyldiphenol [PMID 34186270]; Aflatoxin B2 alpha [PMID 30157460]; Copper [PMID 17396163]; Delta(9)-tetrahydrocannabinol [PMID 20929960]; FR900359 [PMID 37730182]; N(alpha)-methyl-L-tryptophan [PMID 31054353]; Silver [PMID 26551752]; aflatoxin B1 [PMID 27153756, 30157460]; arsenite(3-) [PMID 32406909]; auramine O [PMID 28722353]; benzo[a]pyrene [PMID 26238291]; benzo[a]pyrene diol epoxide I [PMID 26238291]; bisphenol A [PMID 31601247]; bisphenol F [PMID 28628672, 34186270]; caffeine [PMID 35688186]; cisplatin [PMID 27594783]; coumarin [PMID 35688186]; cypermethrin [PMID 27704156]; dexamethasone [PMID 28628672]; dicrotophos [PMID 28302478]; endosulfan [PMID 26722802, 29391264]; formic acid [PMID 11032734].
HTT is affected by gallic acid [PMID 34408198]; geldanamycin [PMID 11406612]; indometacin [PMID 28628672]; ivermectin [PMID 32959892]; lactone [PMID 11032734]; valproic acid [PMID 29154799].
HTT is in a complex with G3BP1.